Candidate Homo sapiens genes, from OCR of the figure and alias matching: SYNGAP1, PTEN, CDK5, INPP4A, DAPK1, LAMP1, LAMP2, BAD, BDNF, MTOR, ATF3

Caption: Excitatory synaptic transmission in IS and downstream signaling pathways associated with NMDAR
Paper: Ischemic stroke and intervention strategies based on the timeline of stroke progression: Review and prospects. Anning Xu, et al. Acta Pharm Sin B. 2025 Sep;15(9). PMC12491693, F4
Pathway figure: Ischemic stroke and intervention strategies based on the timeline of stroke progression: Review and prospects
